EC 3.2.1.45: glucosylceramidase (BRENDA) (part 6 of 7)
Reaction: a D-glucosyl-N-acylsphingosine + H2O = D-glucose + a ceramide

Babajani, G.; Kermode, A.R. Alteration of the proteostasis network of plant cells promotes the post-endoplasmic reticulum trafficking of recombinant mutant (L444P) human beta-glucocerebrosidase (2014), Plant Signal. Behav., 9, e28714.
Organisms: Homo sapiens
Function: malfunction (Gaucher disease is a prevalent lysosomal storage disease characterized by a deficiency in the activity of lysosomal acid beta-glucosidase)
Localisation: lysosome
Variants: L444P (the mutation results in its disrupted folding in the endoplasmic reticulum (ER) and impaired post-ER trafficking. The mutation is associated with Gaucher disease)
Cloning: expressed in Nicotiana tabacum cultivar Bright Yellow 2 cells
Names used: beta-glucocerebrosidase; Gcase

Yang, C.; Swallows, C.L.; Zhang, C.; Lu, J.; Xiao, H.; Brady, R.O.; Zhuang, Z. Celastrol increases glucocerebrosidase activity in Gaucher disease by modulating molecular chaperones (2014), Proc. Natl. Acad. Sci. USA, 111, 249-254.
Organisms: Homo sapiens
Natural substrates and products: glucocerebroside + H2O -> ceramide + D-glucose
Activators (+): celastrol (significantly increases the quantity and catalytic activity of the enzyme by reducing protein degradation)
Variants: L444P (the mutant shows strongly reduced activity); N370S (the mutant shows reduced activity)
Names used: Gcase; glucocerebrosidase

Charoenwattanasatien, R.; Pengthaisong, S.; Breen, I.; Mutoh, R.; Sansenya, S.; Hua, Y.; Tankrathok, A.; Wu, L.; Songsiriritthigul, C.; Tanaka, H.; Williams, S.J.; Davies, G.J.; Kurisu, G.; Cairns, J.R. Bacterial beta-glucosidase reveals the structural and functional basis of genetic defects in human glucocerebrosidase 2 (GBA2) (2016), ACS Chem. Biol., 11, 1891-1900 .
Organisms: Thermoanaerobacterium xylanolyticum, Thermoanaerobacterium xylanolyticum GH116
Protein: Thexy_2211 (F6BL85) [Thermoanaerobacterium xylanolyticum, Thermoanaerobacterium xylanolyticum GH116]
Natural substrates and products: glucosylceramide + H2O -> beta-D-glucose + ceramide [Thermoanaerobacterium xylanolyticum, Thermoanaerobacterium xylanolyticum GH116]; glucosyllysosphingosine + H2O -> ? [Thermoanaerobacterium xylanolyticum]
Substrates and products: 4-nitrophenyl beta-cellobioside + H2O -> 4-nitrophenol + cellobiose (1.1% activity compared to 4-nitrophenyl beta-D-glucoside) [Thermoanaerobacterium xylanolyticum]; 4-nitrophenyl beta-D-galactoside + H2O -> 4-nitrophenol + beta-D-galactose (33% activity compared to 4-nitrophenyl beta-D-glucoside) [Thermoanaerobacterium xylanolyticum, Thermoanaerobacterium xylanolyticum GH116]; 4-nitrophenyl beta-D-glucoside + H2O -> 4-nitrophenol + beta-D-glucose (100% activity) [Thermoanaerobacterium xylanolyticum]; 4-nitrophenyl N-acetyl-beta-D-glucosaminide + H2O -> 4-nitrophenol + N-acetyl-beta-D-glucosamine (0.45% activity compared to 4-nitrophenyl beta-D-glucoside) [Thermoanaerobacterium xylanolyticum]; cellobiose + H2O -> ? (49% activity compared to 4-nitrophenyl beta-D-glucoside) [Thermoanaerobacterium xylanolyticum]; cellohexaose + H2O -> ? (49% activity compared to 4-nitrophenyl beta-D-glucoside) [Thermoanaerobacterium xylanolyticum]; cellotetraose + H2O -> ? (55% activity compared to 4-nitrophenyl beta-D-glucoside) [Thermoanaerobacterium xylanolyticum]; cellotriose + H2O -> ? (57% activity compared to 4-nitrophenyl beta-D-glucoside) [Thermoanaerobacterium xylanolyticum, Thermoanaerobacterium xylanolyticum GH116]; gentibiose + H2O -> ? (8.2% activity compared to 4-nitrophenyl beta-D-glucoside) [Thermoanaerobacterium xylanolyticum]; laminaribiose + H2O -> 2 D-glucose (43% activity compared to 4-nitrophenyl beta-D-glucoside) [Thermoanaerobacterium xylanolyticum]; laminaripentaose + H2O -> ? (60% activity compared to 4-nitrophenyl beta-D-glucoside) [Thermoanaerobacterium xylanolyticum]; laminaritetraose + H2O -> ? (55% activity compared to 4-nitrophenyl beta-D-glucoside) [Thermoanaerobacterium xylanolyticum]; laminaritriose + H2O -> ? (59% activity compared to 4-nitrophenyl beta-D-glucoside) [Thermoanaerobacterium xylanolyticum, Thermoanaerobacterium xylanolyticum GH116]; methyl beta-D-glucoside + H2O -> methanol + D-glucose (0.3% activity compared to 4-nitrophenyl beta-D-glucoside) [Thermoanaerobacterium xylanolyticum]; the enzyme shows less than 0.04% activity with 4-nitrophenyl alpha-D-galactoside, 4-nitrophenyl alpha-L-arabinoside, 4-nitrophenyl beta-D-fucoside, 4-nitrophenyl alpha-D-glucoside, 4-nitrophenyl beta-D-mannoside, and 4-nitrophenyl beta-D-xyloside [Thermoanaerobacterium xylanolyticum, Thermoanaerobacterium xylanolyticum GH116]; n-heptyl beta-D-glucoside + H2O -> heptanol + D-glucose (14% activity compared to 4-nitrophenyl beta-D-glucoside) [Thermoanaerobacterium xylanolyticum]; n-octyl beta-D-glucoside + H2O -> octanol + D-glucose (13% activity compared to 4-nitrophenyl beta-D-glucoside) [Thermoanaerobacterium xylanolyticum]; sophorose + H2O -> 2 D-glucose (15% activity compared to 4-nitrophenyl beta-D-glucoside) [Thermoanaerobacterium xylanolyticum]
Inhibitors (-): 2,4-dinitrophenyl 2-deoxy-2-fluoro-beta-D-glucoside [Thermoanaerobacterium xylanolyticum]; deoxynojirimycin [Thermoanaerobacterium xylanolyticum]
KM: 0.18 mM for 4-nitrophenyl beta-D-glucoside (wild type enzyme without N-terminal tag, at pH 5.5 and 60°C) [Thermoanaerobacterium xylanolyticum]; 0.21 mM for 4-nitrophenyl beta-D-glucoside (wild type enzyme with N-terminal tag, at pH 5.5 and 60°C) [Thermoanaerobacterium xylanolyticum]; 0.25 mM for cellobiose (wild type enzyme without N-terminal tag, at pH 5.5 and 60°C) [Thermoanaerobacterium xylanolyticum]; 0.26 mM for 4-nitrophenyl beta-D-glucoside (mutant enzyme R544W, at pH 5.5 and 60°C) [Thermoanaerobacterium xylanolyticum]; 0.27 mM for laminaribiose (wild type enzyme without N-terminal tag, at pH 5.5 and 60°C) [Thermoanaerobacterium xylanolyticum]; 15.7 mM for 4-nitrophenyl beta-D-glucoside (mutant enzyme R786H, at pH 5.5 and 60°C) [Thermoanaerobacterium xylanolyticum]; 16.3 mM for 4-nitrophenyl beta-D-galactoside (wild type enzyme without N-terminal tag, at pH 5.5 and 60°C) [Thermoanaerobacterium xylanolyticum]; 41 mM for 4-nitrophenyl beta-D-glucoside (mutant enzyme D508N, at pH 5.5 and 60°C) [Thermoanaerobacterium xylanolyticum]; 110 mM for 4-nitrophenyl beta-D-glucoside (mutant enzyme D508H, at pH 5.5 and 60°C) [Thermoanaerobacterium xylanolyticum]
kcat: 3.47 s-1 for 4-nitrophenyl beta-D-glucoside (mutant enzyme D508H, at pH 5.5 and 60°C) [Thermoanaerobacterium xylanolyticum]; 30.2 s-1 for 4-nitrophenyl beta-D-glucoside (mutant enzyme D508N, at pH 5.5 and 60°C) [Thermoanaerobacterium xylanolyticum]; 37.6 s-1 for 4-nitrophenyl beta-D-glucoside (wild type enzyme with N-terminal tag, at pH 5.5 and 60°C) [Thermoanaerobacterium xylanolyticum]; 41.4 s-1 for laminaribiose (wild type enzyme without N-terminal tag, at pH 5.5 and 60°C) [Thermoanaerobacterium xylanolyticum]; 44.4 s-1 for cellobiose (wild type enzyme without N-terminal tag, at pH 5.5 and 60°C) [Thermoanaerobacterium xylanolyticum]; 48.2 s-1 for 4-nitrophenyl beta-D-glucoside (mutant enzyme R544W, at pH 5.5 and 60°C) [Thermoanaerobacterium xylanolyticum]; 49 s-1 for 4-nitrophenyl beta-D-glucoside (wild type enzyme without N-terminal tag, at pH 5.5 and 60°C) [Thermoanaerobacterium xylanolyticum]; 193 s-1 for 4-nitrophenyl beta-D-glucoside (mutant enzyme R786H, at pH 5.5 and 60°C) [Thermoanaerobacterium xylanolyticum]; 255 s-1 for 4-nitrophenyl beta-D-galactoside (wild type enzyme without N-terminal tag, at pH 5.5 and 60°C) [Thermoanaerobacterium xylanolyticum]
kcat/KM: 0.031 mM-1 s-1 for 4-nitrophenyl beta-D-glucoside (mutant enzyme D508H, at pH 5.5 and 60°C) [Thermoanaerobacterium xylanolyticum]; 0.74 mM-1 s-1 for 4-nitrophenyl beta-D-glucoside (mutant enzyme D508N, at pH 5.5 and 60°C) [Thermoanaerobacterium xylanolyticum]; 12.3 mM-1 s-1 for 4-nitrophenyl beta-D-glucoside (mutant enzyme R786H, at pH 5.5 and 60°C) [Thermoanaerobacterium xylanolyticum]; 15.6 mM-1 s-1 for 4-nitrophenyl beta-D-galactoside (wild type enzyme without N-terminal tag, at pH 5.5 and 60°C) [Thermoanaerobacterium xylanolyticum]; 153 mM-1 s-1 for laminaribiose (wild type enzyme without N-terminal tag, at pH 5.5 and 60°C) [Thermoanaerobacterium xylanolyticum]; 178 mM-1 s-1 for cellobiose (wild type enzyme without N-terminal tag, at pH 5.5 and 60°C) [Thermoanaerobacterium xylanolyticum]; 179 mM-1 s-1 for 4-nitrophenyl beta-D-glucoside (wild type enzyme with N-terminal tag, at pH 5.5 and 60°C) [Thermoanaerobacterium xylanolyticum]; 186 mM-1 s-1 for 4-nitrophenyl beta-D-glucoside (mutant enzyme R544W, at pH 5.5 and 60°C) [Thermoanaerobacterium xylanolyticum]; 272 mM-1 s-1 for 4-nitrophenyl beta-D-glucoside (wild type enzyme without N-terminal tag, at pH 5.5 and 60°C) [Thermoanaerobacterium xylanolyticum]
Specific activity: 0.0817 µmol/min/mg (with methyl beta-D-glucoside as substrate, wild type enzyme, at pH 5.5 and 60°C) [Thermoanaerobacterium xylanolyticum]; 0.123 µmol/min/mg (with 4-nitrophenyl N-acetyl-beta-D-glucosaminide as substrate, wild type enzyme, at pH 5.5 and 60°C) [Thermoanaerobacterium xylanolyticum]; 2.23 µmol/min/mg (with gentibiose as substrate, wild type enzyme, at pH 5.5 and 60°C) [Thermoanaerobacterium xylanolyticum]; 3.58 µmol/min/mg (with n-octyl beta-D-glucoside as substrate, wild type enzyme, at pH 5.5 and 60°C) [Thermoanaerobacterium xylanolyticum]; 3.74 µmol/min/mg (with n-heptyl beta-D-glucoside as substrate, wild type enzyme, at pH 5.5 and 60°C) [Thermoanaerobacterium xylanolyticum]; 4.1 µmol/min/mg (with sophorose as substrate, wild type enzyme, at pH 5.5 and 60°C) [Thermoanaerobacterium xylanolyticum]; 8.9 µmol/min/mg (with 4-nitrophenyl beta-D-galactoside as substrate, wild type enzyme, at pH 5.5 and 60°C) [Thermoanaerobacterium xylanolyticum]; 11.7 µmol/min/mg (with laminaribiose as substrate, wild type enzyme, at pH 5.5 and 60°C) [Thermoanaerobacterium xylanolyticum]; 13.4 µmol/min/mg (with cellobiose as substrate, wild type enzyme, at pH 5.5 and 60°C) [Thermoanaerobacterium xylanolyticum]; 13.5 µmol/min/mg (with cellohexaose as substrate, wild type enzyme, at pH 5.5 and 60°C) [Thermoanaerobacterium xylanolyticum]; 13.8 µmol/min/mg (with cellopentaose as substrate, wild type enzyme, at pH 5.5 and 60°C) [Thermoanaerobacterium xylanolyticum]; 14.9 µmol/min/mg (with cellotetraose as substrate, wild type enzyme, at pH 5.5 and 60°C) [Thermoanaerobacterium xylanolyticum]; 15 µmol/min/mg (with laminaritetraose as substrate, wild type enzyme, at pH 5.5 and 60°C) [Thermoanaerobacterium xylanolyticum]; 15.6 µmol/min/mg (with cellotriose as substrate, wild type enzyme, at pH 5.5 and 60°C) [Thermoanaerobacterium xylanolyticum]; 16.1 µmol/min/mg (with laminaritriose as substrate, wild type enzyme, at pH 5.5 and 60°C) [Thermoanaerobacterium xylanolyticum]; 16.5 µmol/min/mg (with laminaripentaose as substrate, wild type enzyme, at pH 5.5 and 60°C) [Thermoanaerobacterium xylanolyticum]; 27.3 µmol/min/mg (with 4-nitrophenyl beta-D-glucoside as substrate, wild type enzyme, at pH 5.5 and 60°C) [Thermoanaerobacterium xylanolyticum]
Variants: D508H (the mutant shows strongly reduced activity compared to the wild type enzyme) [Thermoanaerobacterium xylanolyticum]; D508N (the mutant shows strongly reduced activity compared to the wild type enzyme) [Thermoanaerobacterium xylanolyticum]; D593A (the mutant shows strongly reduced activity compared to the wild type enzyme) [Thermoanaerobacterium xylanolyticum]; E441A (the mutant shows strongly reduced activity compared to the wild type enzyme) [Thermoanaerobacterium xylanolyticum]; R544W (the mutant shows slightly increased activity compared to the wild type enzyme) [Thermoanaerobacterium xylanolyticum]; R786H (the mutant shows reduced activity compared to the wild type enzyme) [Thermoanaerobacterium xylanolyticum]
pH optimum: 5.5 [Thermoanaerobacterium xylanolyticum]
Temperature optimum: 75 °C [Thermoanaerobacterium xylanolyticum]
Thermal stability: 81.3 °C (melting temperature) [Thermoanaerobacterium xylanolyticum]
Crystal structure: hanging drop vapor diffusion method, using 0.2 M ammonium sulfate, 15% (w/v) PEG 6000, 0.1 M Bis-Tris propane, pH 8.0 [Thermoanaerobacterium xylanolyticum]
Cloning: expressed in Escherichia coli BL21(DE3) cells [Thermoanaerobacterium xylanolyticum]
Purification: Talon cobalt affinity resin column chromatography, HisTrap column chromatography, and Superdex 200 gel filtration [Thermoanaerobacterium xylanolyticum]
Names used: beta-glucosidase [Thermoanaerobacterium xylanolyticum]

Ben Bdira, F.; Kallemeijn, W.W.; Oussoren, S.V.; Scheij, S.; Bleijlevens, B.; Florea, B.I.; van Roomen, C.P.A.A.; Ottenhoff, R.; van Kooten, M.J.F.M.; Walvoort, M.T.C.; Witte, M.D.; Boot, R.G.; Ubbink, M.; Overkleeft, H.S.; Aerts, J.M.F.G. Stabilization of glucocerebrosidase by active site occupancy (2017), ACS Chem. Biol., 12, 1830-1841 .
Organisms: Homo sapiens
Protein: GBA1 (P04062)
Natural substrates and products: glucosylceramide + H2O -> D-glucose + ceramide
Substrates and products: 4-methylumbelliferyl beta-D-glucoside -> 4-methylumbelliferone + beta-D-glucose
Inhibitors (-): conduritol beta-epoxide (irreversible inhibitor); cyclophellitol beta-epoxide ABP4; cyclophellitol beta-epoxide ABP5; isofagomine (potent, reversible inhibitor); triazole-linked 6-BODIPY-2-deoxy-2-fluoro-beta-D-glucopyranosyl-N-phenyltrifluoroacetimidate inhibitor (semi-irreversible inhibitor)
IC50: 0.0000058 mM for isofagomine (at pH 7.0 and 37°C); 0.0000314 mM for isofagomine (at pH 5.2 and 37°C); 0.005458 mM for triazole-linked 6-BODIPY-2-deoxy-2-fluoro-beta-D-glucopyranosyl-N-phenyltrifluoroacetimidate inhibitor (at pH 5.2 and 37°C); 0.009497 mM for conduritol beta-epoxide (at pH 5.2 and 37°C)
Function: malfunction (enzyme deficiency results in Gaucher disease)
Localisation: lysosome
Source tissue: fibroblast
Variants: L444P (the mutant enzyme exhibits impaired endoplasmic reticulum folding); N370S (the mutant enzyme is labile in lysosomes)
Subunits: x * 58000, SDS-PAGE
pH stability: 5.2-7.4 (the activity of the recombinant enzyme is preserved under acidic conditions, whereas at pH 7.4, its activity is lost with a half-life of 30 min)
Thermal stability: 57 °C (melting temperature of the recombinant enzyme at pH 7.4); 61 °C (melting temperature of the recombinant enzyme at pH 5.2)
Stability: cyclophellitol-derived activity-based probes improve the stability of the enzyme in vitro. At pH 5.2, the recombinant enzyme shows resistance to tryptic digestion over the course of 90 min, whereas at pH 7.4, the enzyme is more sensitive to trypsin digestion, with about 40% degraded within 60 min
Purification: concanavalin A-Sepharose column chromatography and Superdex 75 gel filtration
Names used: GBA; glucocerebrosidase; Imiglucerase

Nam, H.J.; Kwon, J.Y.; Choi, H.Y.; Kang, S.H.; Jung, H.S.; Kim, D.I. Production and purification of recombinant glucocerebrosidase in transgenic rice cell suspension cultures (2017), Appl. Biochem. Biotechnol., 181, 1401-1415 .
Organisms: Homo sapiens
Substrates and products: 4-nitrophenyl beta-D-glucopyranoside + H2O -> 4-nitrophenol + beta-D-glucopyranose
Function: malfunction (Gaucher disease is caused by enzyme deficiency)
Cloning: expressed in transgenic rice calli (Oryza sativa cultivar Dongjin) and Chinese hamster ovary cells
Purification: HiTrap Sepharose column chromatography, HiTrap phenyl Sepharose column chromatography, and Superdex 200 gel filtration
Names used: GCD; glucocerebrosidase

Mishra, A.; Chandravanshi, L.P.; Trigun, S.K.; Krishnamurthy, S. Ambroxol modulates 6-hydroxydopamine-induced temporal reduction in glucocerebrosidase (GCase) enzymatic activity and Parkinsons disease symptoms (2018), Biochem. Pharmacol., 155, 479-493 .
Organisms: Rattus norvegicus
Substrates and products: 4-methylumbelliferyl beta-D-glucopyranoside + H2O -> 4-methylumbelliferone + beta-D-glucopyranose
Activators (+): ambroxol
Inhibitors (-): 6-Hydroxydopamine
Function: malfunction (enzyme enzymatic activity is involved in the development of Parkinson's disease symptoms)
Source tissue: brain; striatum; substantia nigra
Names used: Gcase; glucocerebrosidase

Astudillo, L.; Therville, N.; Colacios, C.; Segui, B.; Andrieu-Abadie, N.; Levade, T. Glucosylceramidases and malignancies in mammals (2016), Biochimie, 125, 267-280 .
Organisms: Homo sapiens
Protein: GBA1 (P04062), GBA2 (Q9HCG7)
Natural substrates and products: beta-glucosylceramide + H2O -> D-glucose + ceramide; D-glucosylsphingosine + H2O -> ?
Activators (+): isoform GBA2 requires phospholipids for optimal activity
Inhibitors (-): cyclosporin A; tamoxifen; verapamil
Function: malfunction (isoform GBA2 mutations are associated with some forms of hereditary spastic paraplegia and inherited cerebellar ataxia); malfunction (loss of isoform GBA1 causes Gauchers disease. Defective GBA1 enzyme activity in humans is also associated with an increased risk of multiple myeloma and other malignancies)
Localisation: lysosome
Source tissue: brain; colon; heart; kidney; liver; lung; placenta; skeletal muscle; small intestine; spleen
Variants: D409H (the mutation is associated with Gauchers disease); L444P (the mutation is associated with Gauchers disease); N409S (the mutation is associated with Gauchers disease)
Subunits: x * 60000, SDS-PAGE
pH optimum: 4-5; 5.5-6.5
Names used: acid beta-glucocerebrosidase; acid beta-glucosidase; acid beta-glucosylceramidase; beta-glucosylceramidase 2; bile acid beta-glucosidase; D-glucosyl-N-acylsphingosine glucohydrolase; GBA1; GBA2; GlcCerase; glucocerebrosidase; lysosomal glucosylceramidase; non-lysosomal beta-glucosylceramidase

Yadav, A.K.; Shen, D.L.; Shan, X.; He, X.; Kermode, A.R.; Vocadlo, D.J. Fluorescence-quenched substrates for live cell imaging of human glucocerebrosidase activity (2015), J. Am. Chem. Soc., 137, 1181-1189 .
Organisms: Homo sapiens
Protein: GBA1 (P04062)
Substrates and products: 3-amido-(Black Hole Quencher 2)-6-methoxytriazolyl-1'-ethyl-3'-amido-(boron-dipyrromethene 576/589) beta-D-glucopyranoside + H2O -> 6-methoxytriazolyl-1'-ethyl-3'-amido-(boron-dipyrromethene 576/589) beta-D-glucopyranoside + Black Hole Quencher 2-N-(3-hydroxypropyl)butanamide; 3-amido-[4-[[4-(dimethylamino)phenyl]azo]-benzoic acid]-L-6-methoxytriazol-5-[(2-azidoethyl)amino]naphthalene-1-sulfonic acid beta-D-glucopyranoside + H2O -> 6-O-[(1-[2-[(5-sulfonaphthalen-1-yl)amino]ethyl]-1H-1,2,3-triazol-4-yl)methyl]-beta-D-glucopyranose + 4-[(Z)-[4-(dimethylamino)phenyl]diazenyl]-N-(3-hydroxypropyl)benzamide; 4-methylumbelliferyl beta-D-glucoside + H2O -> 4-methylumbelliferone + beta-D-glucose
Inhibitors (-): AT3375; conduritol B epoxide
Function: malfunction (enzyme deficiency leads to abnormal accumulation of glucosyl ceramide in lysosomes and the development of the lysosomal storage disease known as Gauchers disease)
Localisation: lysosome
Source tissue: fibroblast
pH optimum: 5.5
Names used: acid beta-glucosidase; GBA1; Gcase; glucocerebrosidase

Woeste, M.A.; Stern, S.; Raju, D.N.; Grahn, E.; Dittmann, D.; Gutbrod, K.; Doermann, P.; Hansen, J.N.; Schonauer, S.; Marx, C.E.; Hamzeh, H.; Koerschen, H.G.; Aerts, J.M.F.G.; Boenigk, W.; Endepols, H.; Sandhoff, R.; Geyer, M.; Berger, T.K.; Bradke, F.; Wachten, D. Species-specific differences in nonlysosomal glucosylceramidase GBA2 function underlie locomotor dysfunction arising from loss-of-function mutations (2019), J. Biol. Chem., 294, 3853-3871 .
Organisms: Mus musculus
Protein: Gba2 (Q69ZF3)
Natural substrates and products: D-glucosylceramide + H2O -> D-glucose + ceramide
Substrates and products: 4-methylumbelliferyl beta-D-glucopyranoside + H2O -> 4-methylumbelliferone + beta-D-glucopyranose
Inhibitors (-): N-(5-adamantane-1-yl-methoxypentyl)-deoxynojirimycin; N-butyldeoxynojirimycin
Function: malfunction (some enzyme-knockout mice display a strong locomotor defect, others displayed only mild alterations of the gait pattern and no signs of cerebellar defects. Enzyme knockout results in a severe sperm morphological defect called globozoospermia. Loss of GBA2 enzyme activity diminishes neurite outgrowth)
Localisation: endoplasmic reticulum; Golgi apparatus
Source tissue: Sertoli cell; testis
Variants: D585H (the mutation causes 99% decrease of activity and is associated with autosomal-recessive cerebellar ataxia); F410V (the mutation causes 98% decrease of activity and is associated with hereditary spastic paraplegia); G674R (the mutation causes 99% decrease of activity and is associated with hereditary spastic paraplegia); M501V (the mutation is associated with Marinesco-Sjoegren-like syndrome); R621W (the mutation causes 99% decrease of activity and is associated with hereditary spastic paraplegia); R725H (the mutation causes 70% decrease of activity is associated with autosomal-recessive cerebellar ataxia); R864H (the mutation causes 99% decrease of activity and is associated with autosomal-recessive cerebellar ataxia)
Subunits: x * 110000, SDS-PAGE; x * 103000, calculated from amino acid sequence
Cloning: expressed in CHO cells
Purification: anti-FLAG magnetic bead chromatography
Names used: GBA2; nonlysosomal beta-glucosidase; nonlysosomal glucosylceramidase

Ortega, R.A.; Torres, P.A.; Swan, M.; Nichols, W.; Boschung, S.; Raymond, D.; Barrett, M.J.; Johannes, B.A.; Severt, L.; Shanker, V.; Hunt, A.L.; Bressman, S.; Pastores, G.M.; Saunders-Pullman, R. Glucocerebrosidase enzyme activity in GBA mutation Parkinson disease (2016), J. Clin. Neurosci., 28, 185-186 .
Organisms: Homo sapiens
Substrates and products: 4-methylumbelliferyl beta-D-glucopyranoside + H2O -> 4-methylumbelliferone + beta-D-glucopyranose
Function: malfunction (a lower enzyme activity precedes development of Parkinson's disease)
Source tissue: leukocyte
Variants: A456P (the mutation is associated with Parkonson's disease); N370S (the mutation is associated with Parkonson's disease); N370S/A456P (the mutations are associated with Parkonson's disease); N370S/R496H (the mutations are associated with Parkonson's disease); R496H (the mutation is associated with Parkonson's disease)
Application: medicine (enzyme activity is a marker of heterozygous GBA1 mutation Parkonson's disease)
Names used: GBA1; Gcase; glucocerebrosidase

Zheng, J.; Jeon, S.; Jiang, W.; Burbulla, L.F.; Ysselstein, D.; Oevel, K.; Krainc, D.; Silverman, R.B. Conversion of quinazoline modulators from inhibitors to activators of beta-glucocerebrosidase (2019), J. Med. Chem., 62, 1218-1230 .
Organisms: Homo sapiens
Protein: GBA1 (P04062)
Substrates and products: 4-methylumbelliferyl beta-D-glucopyranoside + H2O -> 4-methylumbelliferone + beta-D-glucopyranose; 5-(pentafluorobenzoylamino)-fluorescein di-beta-D-glucopyranoside + H2O -> 5-(pentafluorobenzoylamino)-fluorescein + 2 beta-D-glucopyranose
Activators (+): (R)-4-(3-phenoxypiperidin-1-yl)-2-(pyridin-3-yl)quinazoline (50% activation at 0.00365 mM); (R)-N-((2,3-dihydrobenzo[b][1,4]dioxin-2-yl)methyl)-N-methyl-2-(pyridin-3-yl)quinazolin-4-amine (50% activation at 0.00237 mM); (S)-4-(3-phenoxypiperidin-1-yl)-2-(pyridin-3-yl)quinazoline (50% activation at 0.00475 mM); (S)-N-((2,3-dihydrobenzo[b][1,4]dioxin-2-yl)methyl)-N-methyl-2-(pyridin-3-yl)quinazolin-4-amine (50% activation at 0.00149 mM); 2-(2-(pyridin-3-yl)quinazolin-4-yl)-2,3,4,9-tetrahydro-1H-pyrido-[3,4-b]indole (50% activation at 0.00427 mM); 2-(furan-2-yl)-N-methyl-N-(2-phenoxyethyl)quinazolin-4-amine (50% activation at 0.02173 mM); 2-(furan-3-yl)-N-methyl-N-(2-phenoxyethyl)quinazolin-4-amine (50% activation at 0.00168 mM); 4-(2-(pyridin-3-yl)quinazolin-4-yl)-1,4-oxazepane (50% activation at 0.04414 mM); 4-(2-(pyridin-3-yl)quinazolin-4-yl)-2,3,4,5-tetrahydrobenzo[f ]-[1,4]oxazepine (50% activation at 0.00974 mM); 4-(2-benzylpiperidin-1-yl)-2-(pyridin-3-yl)quinazoline (50% activation at 0.0047 mM); 4-(3,4-dihydroisoquinolin-2(1H)-yl)-2-(pyridin-3-yl)quinazoline (50% activation at 0.00223 mM); 4-(3-benzylpiperidin-1-yl)-2-(pyridin-3-yl)quinazoline (50% activation at 0.00518 mM); 4-(3-phenoxypyrrolidin-1-yl)-2-(pyridin-3-yl)quinazoline (50% activation at 0.00117 mM); 4-(3-phenylpiperidin-1-yl)-2-(pyridin-3-yl)quinazoline (50% activation at 0.00466 mM); not activated by N-(cyclopropylmethyl)-N-(2-phenoxyethyl)-2-(pyridin-3-yl)-quinazolin-4-amine, 2-(2-(pyridin-3-yl)quinazolin-4-yl)-2,3,4,5-tetrahydro-1H-pyrido-[4,3-b]indole, N-methyl-N-(2-phenoxyethyl)-2-phenylquinazolin-4-amine, N-methyl-N-(2-phenoxyethyl)-2-(thiophen-3-yl)quinazolin-4-amine, and N-methyl-N-(2-phenoxyethyl)-2-(thiophen-2-yl)quinazolin-4-amine; N-((1H-benzo[d]imidazol-2-yl)methyl)-N-methyl-2-(pyridin-3-yl)-quinazolin-4-amine (50% activation at 0.00792 mM); N-((2,3-dihydrobenzo[b][1,4]dioxin-6-yl)methyl)-N-methyl-2-(pyridin-3-yl)quinazolin-4-amine (50% activation at 0.00488 mM); N-(2-(benzyloxy)ethyl)-N-methyl-2-(pyridin-3-yl)quinazolin-4-amine (50% activation at 0.01687 mM); N-(2-phenoxyethyl)-2-(pyridin-3-yl)quinazolin-4-amine (50% activation at 0.00156 mM); N-(2-phenoxyethyl)-N-propyl-2-(pyridin-3-yl)quinazolin-4-amine (50% activation at 0.00318 mM); N-(4-ethynylphenyl)-5,7-dimethylpyrazolo[1,5-a]pyrimidine-3-carboxamide (NCGC00188758); N-(benzo[c][1,2,5]thiadiazol-5-ylmethyl)-N-methyl-2-(pyridin-3-yl)quinazolin-4-amine (50% activation at 0.00184 mM); N-(benzo[d]oxazol-2-ylmethyl)-N-methyl-2-(pyridin-3-yl)-quinazolin-4-amine (50% activation at 0.01607 mM); N-(benzo[d]thiazol-2-ylmethyl)-N-methyl-2-(pyridin-3-yl)-quinazolin-4-amine (50% activation at 0.0069 mM); N-(benzo[d][1,3]dioxol-5-ylmethyl)-N-methyl-2-(pyridin-3-yl)-quinazolin-4-amine (50% activation at 0.00163 mM); N-cyclohexyl-N-methyl-2-(pyridin-3-yl)quinazolin-4-amine (50% activation at 0.00236 mM); N-cyclopentyl-N-methyl-2-(pyridin-3-yl)quinazolin-4-amine (50% activation at 0.00636 mM); N-ethyl-N-(2-phenoxyethyl)-2-(pyridin-3-yl)quinazolin-4-amine (50% activation at 0.00538 mM); N-methyl-2-(pyridin-3-yl)-N-(quinoxalin-2-ylmethyl)quinazolin-4-amine (50% activation at 0.00163 mM); N-methyl-N-((2-methylisoindolin-5-yl)methyl)-2-(pyridin-3-yl)-quinazolin-4-amine (50% activation at 0.01491 mM); N-methyl-N-(1-phenoxypropan-2-yl)-2-(pyridin-3-yl)quinazolin-4-amine (50% activation at 0.00752 mM); N-methyl-N-(2-phenoxyethyl)-2-(pyridin-2-yl)quinazolin-4-amine (50% activation at above 0.05 mM); N-methyl-N-(2-phenoxyethyl)-2-(pyridin-3-yl)quinazolin-4-amine (50% activation at 0.00355 mM); N-methyl-N-(2-phenoxyethyl)-2-(pyridin-4-yl)quinazolin-4-amine (50% activation at 0.00289 mM); N-methyl-N-(2-phenoxyethyl)-2-(pyrimidin-5-yl)quinazolin-4-amine (50% activation at 0.00089 mM); N-methyl-N-(2-phenoxypropyl)-2-(pyridin-3-yl)quinazolin-4-amine (50% activation at 0.00897 mM); N-methyl-N-(3-phenoxypropyl)-2-(pyridin-3-yl)quinazolin-4-amine (50% activation at 0.00616 mM); N-methyl-N-(3-phenylpropyl)-2-(pyridin-3-yl)quinazolin-4-amine (50% activation at 0.00501 mM)
Activators (+): N-methyl-N-(4-phenylbutyl)-2-(pyridin-3-yl)quinazolin-4-amine (50% activation at 0.00399 mM); N-methyl-N-(naphthalen-2-ylmethyl)-2-(pyridin-3-yl)quinazolin-4-amine (50% activation at 0.0038 mM); N-methyl-N-phenethyl-2-(pyridin-3-yl)quinazolin-4-amine (50% activation at 0.00139 mM)
Inhibitors (-): (R)-N-methyl-2-(pyridin-3-yl)-N-(1,2,3,4-tetrahydronaphthalen-2-yl)quinazolin-4-amine; (S)-N-methyl-2-(pyridin-3-yl)-N-(1,2,3,4-tetrahydronaphthalen-2-yl)quinazolin-4-amine; 2-(pyridin-3-yl)-N-[(2R)-1,2,3,4-tetrahydronaphthalen-2-yl]quinazolin-4-amine; 2-(pyridin-3-yl)-N-[(2S)-1,2,3,4-tetrahydronaphthalen-2-yl]quinazolin-4-amine; N-(1-phenoxypropan-2-yl)-2-(pyridin-3-yl)quinazolin-4-amine; N-(2,3-dihydro-1H-inden-2-yl)-2-(pyridin-3-yl)quinazolin-4-amine; N-(2,3-dihydro-1H-inden-2-yl)-2-(thiophen-3-yl)quinazolin-4-amine; N-(2,3-dihydro-1H-inden-2-yl)-N-methyl-2-(pyridin-3-yl)-quinazolin-4-amine; N-(2-(benzyloxy)ethyl)-2-(pyridin-3-yl)quinazolin-4-amine; N-(2-phenoxypropyl)-2-(pyridin-3-yl)quinazolin-4-amine; N-(2-phenylethyl)-2-(pyridin-3-yl)quinazolin-4-amine; N-(3-phenoxypropyl)-2-(pyridin-3-yl)quinazolin-4-amine; N-(3-phenylpropyl)-2-(pyridin-3-yl)quinazolin-4-amine; N-(4-phenylbutyl)-2-(pyridin-3-yl)quinazolin-4-amine; N-cycloheptyl-2-(pyridin-3-yl)quinazolin-4-amine; N-cycloheptyl-N-methyl-2-(pyridin-3-yl)quinazolin-4-amine; N-cyclohexyl-2-(pyridin-3-yl)quinazolin-4-amine; N-cyclooctyl-2-(pyridin-3-yl)quinazolin-4-amine; N-cyclooctyl-N-methyl-2-(pyridin-3-yl)quinazolin-4-amine; N-cyclopentyl-2-(pyridin-3-yl)quinazolin-4-amine
IC50: 0.0000083 mM for N-(2,3-dihydro-1H-inden-2-yl)-2-(pyridin-3-yl)quinazolin-4-amine (at pH 5.0 and 25°C); 0.0000087 mM for 2-(pyridin-3-yl)-N-[(2S)-1,2,3,4-tetrahydronaphthalen-2-yl]quinazolin-4-amine (at pH 5.0 and 25°C); 0.0000099 mM for 2-(pyridin-3-yl)-N-[(2R)-1,2,3,4-tetrahydronaphthalen-2-yl]quinazolin-4-amine (at pH 5.0 and 25°C); 0.000027 mM for N-cyclooctyl-2-(pyridin-3-yl)quinazolin-4-amine (at pH 5.0 and 25°C); 0.000042 mM for N-cycloheptyl-2-(pyridin-3-yl)quinazolin-4-amine (at pH 5.0 and 25°C); 0.000177 mM for N-cyclohexyl-2-(pyridin-3-yl)quinazolin-4-amine (at pH 5.0 and 25°C); 0.00043 mM for (S)-N-methyl-2-(pyridin-3-yl)-N-(1,2,3,4-tetrahydronaphthalen-2-yl)quinazolin-4-amine (at pH 5.0 and 25°C); 0.00072 mM for N-cyclopentyl-2-(pyridin-3-yl)quinazolin-4-amine (at pH 5.0 and 25°C); 0.00097 mM for N-(2-phenylethyl)-2-(pyridin-3-yl)quinazolin-4-amine (at pH 5.0 and 25°C); 0.00128 mM for N-(4-phenylbutyl)-2-(pyridin-3-yl)quinazolin-4-amine (at pH 5.0 and 25°C); 0.00178 mM for N-(3-phenylpropyl)-2-(pyridin-3-yl)quinazolin-4-amine (at pH 5.0 and 25°C); 0.00188 mM for N-(1-phenoxypropan-2-yl)-2-(pyridin-3-yl)quinazolin-4-amine (at pH 5.0 and 25°C); 0.00214 mM for N-(2,3-dihydro-1H-inden-2-yl)-N-methyl-2-(pyridin-3-yl)-quinazolin-4-amine (at pH 5.0 and 25°C); 0.00254 mM for N-(3-phenoxypropyl)-2-(pyridin-3-yl)quinazolin-4-amine (at pH 5.0 and 25°C); 0.00424 mM for N-(2-phenoxypropyl)-2-(pyridin-3-yl)quinazolin-4-amine (at pH 5.0 and 25°C); 0.00587 mM for (R)-N-methyl-2-(pyridin-3-yl)-N-(1,2,3,4-tetrahydronaphthalen-2-yl)quinazolin-4-amine (at pH 5.0 and 25°C); 0.0073 mM for N-(2-(benzyloxy)ethyl)-2-(pyridin-3-yl)quinazolin-4-amine (at pH 5.0 and 25°C); 0.00838 mM for N-cyclooctyl-N-methyl-2-(pyridin-3-yl)quinazolin-4-amine (at pH 5.0 and 25°C); 0.00994 mM for N-cycloheptyl-N-methyl-2-(pyridin-3-yl)quinazolin-4-amine (at pH 5.0 and 25°C)
Localisation: lysosome
Source tissue: fibroblast
Names used: beta-glucocerebrosidase; GBA1; Gcase; velaglucerase alfa (commercial preparation); Vpriv (commercial preparation)

Wolf, P.; Alcalay, R.N.; Liong, C.; Cullen, E.; Pauciulo, M.W.; Nichols, W.C.; Gan-Or, Z.; Chung, W.K.; Faulkner, T.; Bentis, C.; Pomponio, R.J.; Ma, X.; Kate Zhang, X.; Keutzer, J.M.; Oliva, P. Tandem mass spectrometry assay of beta-glucocerebrosidase activity in dried blood spots eliminates false positives detected in fluorescence assay (2018), Mol. Genet. Metab., 123, 135-139 .
Organisms: Homo sapiens
Protein: GBA1 (P04062)
Natural substrates and products: glucocerebroside + H2O -> D-glucose + ceramide
Substrates and products: 4-methylumbelliferyl beta-D-glucopyranoside + H2O -> 4-methylumbelliferone + beta-D-glucopyranose; C12-glucocerebroside + H2O -> D-glucose + C12-ceramide
Localisation: lysosome
Source tissue: blood
Variants: A456P (the mutation is associated with Gaucher disease); L444P (the mutation is associated with Gaucher disease); N370S (the mutation is associated with Gaucher disease)
Names used: acid beta-D-glucosidase; beta-glucocerebrosidase; GBA; glucosylceramidase

Massimo, A.; Maura, S.; Nicoletta, L.; Giulia, M.; Valentina, M.; Elena, C.; Alessandro, P.; Rosaria, B.; Sandro, S. Current and novel aspects on the non-lysosomal beta-glucosylceramidase GBA2 (2016), Neurochem. Res., 41, 210-220 .
Organisms: Homo sapiens
Protein: GBA2 (Q9HCG7)
Natural substrates and products: glucocerebroside + H2O -> D-glucose + ceramide
Substrates and products: 4-methylumbelliferyl beta-D-glucopyranoside + H2O -> 4-methylumbelliferone + beta-D-glucopyranose
Activators (+): acetazolamide; EGTA
Inhibitors (-): 5-(N-ethyl-N-isopropyl)amiloride; conduritol B epoxide (isoform GBA2 is inactivated by conduritol B epoxide in a time-dependent manner. When 0.5 mM conduritol B epoxide is administered to cultured cells for 2 days, isoform GBA2 activity is reduced about 50-60%); deoxynojirimycin; esomeprazole; N-(5-adamantane-1-yl-methoxypentyl)deoxynojirimycin (most powerful inhibitor of isoform GBA2); N-butyl deoxynojirimycin (miglustat or Zavesca)
Ki: 8.1 mM for conduritol B epoxide (pH and temperature not specified in the publication)
Localisation: endoplasmic reticulum; Golgi apparatus; plasma membrane (cytosolic side of membranes)
Source tissue: cerebrum; colon; forebrain (highest activity); glioma cell; heart; hepatoma cell; kidney; leukocyte; liver; lung; lymphocyte; neuroblastoma cell; placenta; skeletal muscle; skin fibroblast; small intestine; spleen; thymus
Subunits: x * 104000, calculated from amino acid sequence
pH optimum: 5.8
pH range: 5-7.5 (the enzyme shows more than 50% activity between pH 5.0 and 7.5)
pI: 5.6 (calculated from amino acid sequence)
Cloning: expressed in COS-7 cells
Names used: beta-glucosidase 2; GBA2; microsomal bile acid beta-glucosidase; non-lysosomal beta-glucosylceramidase